DIMBOA-glucoside activation

2 reactions in ModelSEED biochemistry, ordered through shared intermediates.

1. DIMBOA glucoside beta-D-glucosidase (rxn24244): H2O + (2R)-4-hydroxy-7-methoxy-3-oxo-3,4-dihydro-2H-1,4-benzoxazin-2-yl beta-D-glucopyranoside <=> beta-D-Glucose + DIMBOA. EC 3.2.1.-
2. unnamed reaction (rxn45536): H2O + (2R)-4-hydroxy-7-methoxy-3-oxo-3,4-dihydro-2H-1,4-benzoxazin-2-yl beta-D-glucopyranoside => D-Glucose + DIMBOA

Classes: Activation; Activation/Inactivation/Interconversion